MNXR101386: Mannase

Reaction: 2 D-mannose (MNXM1364107) = Mannobiose (beta-1,4) (MNXM147141) + H2O (WATER)
Not balanced or not checked.
Compounds:
- D-mannose (MNXM1364107; chebi:4208), C6H12O6, charge 0, SMILES OC[C@H]1OC(O)[C@@H](O)[C@@H](O)[C@@H]1O
- Mannobiose (beta-1,4) (MNXM147141; biggM:manb)
- H2O (WATER; mnx:WATER), H2O, charge 0, SMILES [H]O[H]

The same reaction in each source database:
- BiGG MANA1 (Mannase): 2 D-Mannose = H2O H2O + Mannobiose (beta-1,4)
